FAD biosynthesis in Mus musculus (Mouse)

Class: Cofactor biosynthesis

Sub-pathway: FAD from FMN
Step 1 of 1: Bifunctional FAD diphosphatase/FAD synthase, gene Flad1, UniProt Q8R123, EC 3.6.1.18, 3.6.1.22, 2.7.7.2
  FMN + ATP + H(+) => FAD + diphosphate [RHEA:17237]
  FAD + H2O => FMN + AMP + 2 H(+) [RHEA:13889]
  NADH + H2O => reduced beta-nicotinamide D-ribonucleotide + AMP + 2 H(+) [RHEA:48868]
  Cofactors: Mg(2+), Co(2+), K(+)
  Location: Cytoplasm, cytosol. Mitochondrion matrix. Nucleus
